MNXR175490: glycine dehydrogenase (cytochrome)

Reaction: 2 H(+) + 2 Cytochromes-C-Reduced + glyoxylate + NH4(+) = 2 an oxidized c-type cytochrome + glycine + H2O
Mass and charge balanced.
Compounds:
- H(+) (MNXM1; mnx:PROTON), H, charge 1, SMILES [H+]
- Cytochromes-C-Reduced (MNXM537; seedM:cpd26785), C34H32FeN4O4S2*2, charge -2, SMILES [*]SC(C)C1=C(C)C2=CC3=C(C(C)S[*])C(C)=C4C=C5C(C)=C(CCC(=O)[O-])C6=[N+]5[Fe-2]5(N2C1=CC1=C(C)C(CCC(=O)[O-])=C([CH+]6)N15)N43
- glyoxylate (MNXM69; chebi:36655), C2HO3, charge -1, SMILES O=CC(=O)[O-]
- NH4(+) (MNXM729302; chebi:28938), H4N, charge 1, SMILES [H][N+]([H])([H])[H]
- an oxidized c-type cytochrome (MNXM230; metacycM:Cytochromes-C-Oxidized), C34H32FeN4O4S2*2, charge -1, SMILES [*]SC(C)C1=C(C)C2=CC3=C(C(C)S[*])C(C)=C4C=C5C(C)=C(CCC(=O)[O-])C6=[N+]5[Fe-]5(N7C(=CC1=[N+]25)C(C)=C(CCC(=O)[O-])C7=C6)N43
- glycine (MNXM29; chebi:57305), C2H5NO2, charge 0, SMILES [NH3+]CC(=O)[O-]
- H2O (WATER; mnx:WATER), H2O, charge 0, SMILES [H]O[H]
EC numbers: 1.4.2.1 (glycine dehydrogenase (cytochrome))

The same reaction in each source database:
- ModelSEED rxn19856 (glycine dehydrogenase (cytochrome); GLYCINE-DEHYDROGENASE-CYTOCHROME-RXN.c; glycine-cytochrome c reductase; glycine:ferricytochrome-c oxidoreductase (deaminating)): H2O + Glycine + 2 Cytochromes-C-Oxidized = NH3 + Glyoxalate + 2 H+ + 2 Cytochromes-C-Reduced
- ModelSEED rxn40706: H2O + Glycine + 2 Cytochromes-C-Oxidized = Glyoxalate + 2 H+ + NH4+ + 2 Cytochromes-C-Reduced
